MNXR143174: Inositol phosphorylceramide ceramide 3 24C phospholipase C

Reaction: Inositol phosphorylceramide ceramide 3 24C (yeast specific) + 100 H2O = 100 1D-myo-inositol 1-phosphate + 100 Ceramide 3 Phytosphingosinen C240OH
Not balanced or not checked.
Compounds:
- Inositol phosphorylceramide ceramide 3 24C (yeast specific) (MNXM11888; biggM:ipc324_SC)
- H2O (WATER; mnx:WATER), H2O, charge 0, SMILES [H]O[H]
- 1D-myo-inositol 1-phosphate (MNXM1364687; chebi:58433), C6H11O9P, charge -2, SMILES O=P([O-])([O-])O[C@@H]1[C@H](O)[C@H](O)[C@@H](O)[C@H](O)[C@H]1O
- Ceramide 3 Phytosphingosinen C240OH (MNXM5080; biggM:cer3_24)

The same reaction in each source database:
- BiGG IPC324PLC_SC (Inositol phosphorylceramide ceramide 3 24C phospholipase C): H+ + 1D-myo-Inositol 1-phosphate + Ceramide 3  Phytosphingosinen C240OH  C42H85NO5 = H2O H2O + 0.01 Inositol phosphorylceramide  ceramide 3  24C   yeast specific C4800H9500N100O1300P100
